Organism: Homo sapiens
Source: HGNC, mainclass

Members (2):
- MAT1A, MAT2A

Category: Methionine adenosyltransferase family